EC 2.5.1.44: homospermidine synthase (BRENDA)
Reaction: 2 putrescine = sym-homospermidine + NH3 + H+
Class: Transferases > Transferring alkyl or aryl groups, other than methyl groups > Transferring alkyl or aryl groups, other than methyl groups (only sub-subclass identified to date)
Synonyms: Atu3768, BvHSS, homospermidine synthase orthologue, HSPD synthase, HSS, HSS orthologue, synthase, homospermidine
KEGG pathways: Biosynthesis of secondary metabolites; Tropane, piperidine and pyridine alkaloid biosynthesis
MetaCyc pathways: homospermidine biosynthesis I; homospermidine biosynthesis II

Protein in Blastochloris viridis: accession no. L77975; N.C.I.B. 10028 [Tait 1979]; DSM 134; accession no. L77975 [Böttcher 1994]; expressed in Escherichia coli strain BL21/pHsRvT72.2; DSM 134; accession no. L77975 [Tholl 1996, Ober 1996]; studied in [Shaw 2010]; hss (O32323) [Krossa 2016]
Reaction and mechanism in Blastochloris viridis: 2 putrescine = sym-homospermidine + NH3 + H+ (the reaction mechanism emphasizes cation-Pi interaction through a conserved Trp residue as a key stabilizer of high energetic transition states. The enzyme has two distinct substrate binding sites, one of which is highly specific for putrescine. Enzyme HSS features a side pocket in the direct vicinity of the active site formed by conserved amino acids and a potential substrate discrimination, guiding, and sensing mechanism) [Krossa 2016]; putrescine + spermidine = sym-homospermidine + propane-1,3-diamine (the reaction mechanism emphasizes cation-Pi interaction through a conserved Trp residue as a key stabilizer of high energetic transition states. The enzyme has two distinct substrate binding sites, one of which is highly specific for putrescine. Enzyme HSS features a side pocket in the direct vicinity of the active site formed by conserved amino acids and a potential substrate discrimination, guiding, and sensing mechanism) [Krossa 2016]
Natural substrates and products in Blastochloris viridis: 2 putrescine -> sym-homospermidine + NH3 (one molecule of putrescine is oxidized by NAD+ to form enzyme-bound 4-aminobutyraldehyde. This intermediate reacts with a second molecule of putrescine to form a Schiff base which is reduced by NADH (formed from NAD+ in the first part of the reaction) to give homospermidine) [Tait 1979]; 2 putrescine -> sym-homospermidine + NH3 [Böttcher 1994, Tholl 1996, Ober 1996]; putrescine -> sym-homospermidine + NH3 + H+ [Krossa 2016]; putrescine + spermidine -> sym-homospermidine + propane-1,3-diamine [Krossa 2016]
Substrates and products in Blastochloris viridis: putrescine + 1,3-diaminopropane -> homospermidine + spermidine (product: low but significant amounts of homologous polyamines in addition to homospermidine) [Böttcher 1994]; putrescine + 1,6 diaminohexane -> homospermidine + N-(4-aminobutyl)-1,6-diaminohexane (product: low but significant amounts of homologous polyamines in addition to homospermidine) [Böttcher 1994]; putrescine + 1,7-diaminoheptane -> homospermidine + N-(4-aminobutyl)-1,7-diaminoheptane (product: low but significant amounts of homologous polyamines in addition to homospermidine) [Böttcher 1994]; putrescine + cadaverine -> homospermidine + N-(4-aminobutyl)-1,5-diaminopentane (product: low but significant amounts of homologous polyamines in addition to homospermidine) [Böttcher 1994]; spermidine -> homospermidine + putrescine + 1,3-diaminopropane [Böttcher 1994, Ober 1996]; spermidine + 1,6-diaminohexane -> homospermidine + N-(4-aminobutyl)-1,6-diaminohexane [Böttcher 1994, Ober 1996]; spermidine + cadaverine -> homospermidine + N-(4-aminobutyl)-1,5-diaminopentane [Böttcher 1994, Ober 1996]; spermidine + putrescine -> homospermidine + 1,3-diaminopropane [Böttcher 1994, Ober 1996]; putrescine + 1,3-diaminopropane -> homospermidine + spermidine [Ober 1996]; putrescine + 1,6 diaminohexane -> homospermidine + N-(4-aminobutyl)-1,6-diaminohexane [Ober 1996]; putrescine + 1,7-diaminoheptane -> homospermidine + N-(4-aminobutyl)-1,7-diaminoheptane [Ober 1996]; putrescine + cadaverine -> homospermidine + N-(4-aminobutyl)-1,5-diaminopentane [Ober 1996]; 2 putrescine -> sym-homospermidine + NH3 [Shaw 2010]; 2 spermidine -> sym-homospermidine + propane-1,3-diamine + putrescine [Krossa 2016]; the enzyme has two distinct substrate binding sites, one of which is highly specific for putrescine. Enzyme HSS features a side pocket in the direct vicinity of the active site formed by conserved amino acids and a potential substrate discrimination, guiding, and sensing mechanism. The enzyme is capable of catalyzing side reactions to produce a variety of N-aminobutyl-linked triamines utilizing putrescine together with respective linear diamines with C3 to C7 carbon chains, overview. Bacterial HSS does not produce sym-norspermidine from two 1,4-diaminopropanes [Krossa 2016]; spermidine + cadaverine -> (4-aminobutyl)(5-aminopentyl)amine + sym-homospermidine + propane-1,3-diamine + putrescine [Krossa 2016]; spermidine + putrescine -> sym-homospermidine + propane-1,3-diamine + putrescine [Krossa 2016]
Cofactors in Blastochloris viridis: NAD+ (cannot be replaced by NADP+, NADPH, NADH) [Tait 1979]; NAD+ (required in catalytic amounts with a Km-value of 0.0025 mM) [Tait 1979]; NAD+ (NAD+ seems to function as hydride acceptor in the first part of the reaction and subsequently as hydride donor in the second part) [Böttcher 1994]; NAD+ [Tholl 1996, Ober 1996, Shaw 2010]; NADP+ (68% of the activity with NAD+) [Ober 1996]; NAD+ (unique usage of NAD(H) as a prosthetic group. the cofactor is coordinated through hydrogen bonding via residues Ser21, Ile22, Ser230 (phosphate), Asp45, Val66 (adenosine), Ser92,Thr114, Ala161, Asn162, and Pro163 (nicotineamide riboside). The phosphate-binding motif (18GFGSIG23) is located in the loop connecting beta-strand 2 and alpha-helix A of the Rossmann fold. The adenosine part of NAD+ is bound via loop regions located between beta-strand 4, 5, 6 and alpha-helix C, D, E. Nicotineamide-riboside-binding residues are found in loop regions between beta-strand 7 and 8 and alpha-helix F and O) [Krossa 2016]; NADH (unique usage of NAD(H) as a prosthetic group. the cofactor is coordinated through hydrogen bonding via residues Ser21, Ile22, Ser230 (phosphate), Asp45, Val66 (adenosine), Ser92,Thr114, Ala161, Asn162, and Pro163 (nicotineamide riboside). The phosphate-binding motif (18GFGSIG23) is located in the loop connecting beta-strand 2 and alpha-helix A of the Rossmann fold. The adenosine part of NAD+ is bound via loop regions located between beta-strand 4, 5, 6 and alpha-helix C, D, E. Nicotineamide-riboside-binding residues are found in loop regions between beta-strand 7 and 8 and alpha-helix F and O) [Krossa 2016]
Metals and ions in Blastochloris viridis: K+ (optimal activity with 40 mM, Na+ and Rb+ are less effective) [Tait 1979]; Na+ (less effective than K+ in activation) [Tait 1979]; Rb+ (less effective than K+ in activation) [Tait 1979]; K+ (activates, optimal concentration at 50 mM) [Ober 1996]; K+ (dependent on, best at 50 mM) [Krossa 2016]
Inhibitors (-) in Blastochloris viridis: 1,3-diaminopropane (strong competitive inhibitor, Ki: 0.002 mM) [Tait 1979]; 1,5-Diaminopentane (weak inhibition) [Tait 1979]; 4-aminobutyraldehyde, postulated intermediate, no inhibition [Tait 1979]; NADH (competitive inhibitor, Ki: 0.0015 mM) [Tait 1979]
KM in Blastochloris viridis: 0.0025 mM for NAD+ [Tait 1979]; 0.2 mM for putrescine [Tait 1979]; 0.26 mM for putrescine [Böttcher 1994]; 1.5 mM for spermidine (in presence of 1 mM putrescine) [Böttcher 1994, Ober 1996]; 1.7 mM for putrescine (in presence of 1 mM spermidine) [Böttcher 1994]; 0.018 mM for NAD+ [Tholl 1996]; 0.001 mM for NAD+ [Ober 1996]; 0.27 mM for putrescine [Ober 1996]; 1.7 mM for putrescine [Ober 1996]; 0.26 mM for putrescine (Vmax: 0.00132 mmol/min/mg) [Shaw 2010]
kcat in Blastochloris viridis: 1.2 s-1 for putrescine [Shaw 2010]
kcat/KM in Blastochloris viridis: 4.6 mM-1 s-1 for putrescine [Shaw 2010]
Specific activity in Blastochloris viridis: 0.6-1.2 µmol/min/mg [Böttcher 1994]; 4.97 µmol/min/mg [Tholl 1996]
Function in Blastochloris viridis: evolution (bacterial homospermidine synthase is highly conserved and is proposed to be evolutionarily related to carboxy(nor)spermidine dehydrogenase, EC 1.5.1.43. Despite of the low amino acid sequence identity between plant HSS and bacterial HSS of about 12% (Senecio vulgaris vs. Blastochloris viridis HSS), a conserved fold within the three dimensional structure of bacterial HSS might be responsible for the similarity of the reaction mechanism) [Krossa 2016]; metabolism (essential enzyme of the bacterial polyamine metabolism) [Krossa 2016]; the structure of the bacterial enzyme does not possess a lysine residue in the active center and does not form an enzyme-substrate Schiff base intermediate as observed for deoxyhypusine synthase. The active site is not formed by the interface of two subunits but resides within one subunit of the bacterial enzyme. The enzyme has two distinct substrate binding sites, one of which is highly specific for putrescine. Enzyme HSS features a side pocket in the direct vicinity of the active site formed by conserved amino acids and a potential substrate discrimination, guiding, and sensing mechanism. Three-dimensional structure analysis, PDB ID 4PLP, and substrate binding analysis [Krossa 2016]
Source tissue in Blastochloris viridis: culture medium (crude extract after ultrasonication and centrifugation) [Tait 1979]; culture medium [Böttcher 1994, Tholl 1996, Ober 1996]
Variants in Blastochloris viridis: E237Q (site-directed mutagenesis, altered active site structure and impaired subsrate binding compared to wild-type, overview) [Krossa 2016]; H296S (site-directed mutagenesis, altered active site structure and impaired subsrate binding compared to wild-type, overview) [Krossa 2016]
Subunits in Blastochloris viridis: dimer (2 * 52000, SDS-PAGE) [Tholl 1996]; dimer (2 * 52600, calculated from the amino acid sequence) [Tholl 1996]; dimer (the active site is not formed by the interface of two subunits but resides within one subunit of the bacterial enzyme, structure analysis) [Krossa 2016]
Molecular weight in Blastochloris viridis: 73000 Da (gel filtration) [Tait 1979]; 52000 Da (2 * 52000, SDS-PAGE) [Tholl 1996]; 52600 Da (2 * 52600, calculated from the amino acid sequence) [Tholl 1996]; 100000 Da (gel filtration) [Tholl 1996]
pH optimum in Blastochloris viridis: 8.8-9 (in 50 mM potassium phosphate or Bis-Tris-propane buffers) [Ober 1996]; 8.8 (assay at, optimal pH) [Shaw 2010]; 9 [Krossa 2016]
Temperature optimum in Blastochloris viridis: 45 °C (increasing activity up to 45°C, sharp decrease at higher temperatures) [Ober 1996]; 28 °C (assay at) [Shaw 2010]
Thermal stability in Blastochloris viridis: 4 °C (stable for at least several weeks) [Böttcher 1994]; -18 °C (storage as acetone dry-powder, stable for several months) [Ober 1996]
Storage in Blastochloris viridis: -18°C, storage as acetone dry-powder, without significant loss of activity [Böttcher 1994]
Crystal structure in Blastochloris viridis: the BvHSS structure is solved from crystals belonging to space group P212121 with bound NAD+, PDB ID 4PLP. Crystals from BvHSS and BvHSS variants with bound NAD+ in complex with various polyamines all belong to space group P22121 with cell parameters in approximately the same order of magnitude. Structure analysis [Krossa 2016]
Cloning in Blastochloris viridis: overexpressed in Escherichia coli BL21, which originally does not possess HSS activity. 40-50% of the soluble protein in crude extracts are detected as homospermidine synthase [Tholl 1996]; expressed in Escherichia coli. The host Escherichia coli cells without the recombinant homospermidine synthase orthologue accumulate putrescine, cadaverine and spermidine and expression of each the homospermidine syntase orthologue in Escherichia coli results in accumulation of homospermidine in the host cells [Shaw 2010]
Purification in Blastochloris viridis: 200fold [Tait 1979]; partial [Böttcher 1994]; 224fold [Tholl 1996]; overexpressed Escherichia coli strain BL21 [Tholl 1996]
Names used in Blastochloris viridis: homospermidine synthase orthologue [Shaw 2010]; HSS orthologue [Shaw 2010]; BvHSS [Krossa 2016]; HSS [Krossa 2016]

Protein in Acinetobacter tartarogenes: ATCC 31105 [Yamamoto 1993]; studied in [Shaw 2010]
Natural substrates and products in Acinetobacter tartarogenes: 2 putrescine -> sym-homospermidine + NH3 [Yamamoto 1993]
Substrates and products in Acinetobacter tartarogenes: 2 putrescine -> sym-homospermidine + NH3 [Shaw 2010]
Cofactors in Acinetobacter tartarogenes: NAD+ [Yamamoto 1993, Shaw 2010]
Metals and ions in Acinetobacter tartarogenes: K+ (required for full activity, optimal activity at 50 mM) [Yamamoto 1993]
Inhibitors (-) in Acinetobacter tartarogenes: iodoacetamide (preincubation, 1 mM, 30 min prior to assay causes 50% inhibition) [Yamamoto 1993]; N-ethylmaleimide (preincubation, 1 mM, 30 min prior to assay causes 91% inhibition) [Yamamoto 1993]; NADH (Ki: 0.006 mM) [Yamamoto 1993]
KM in Acinetobacter tartarogenes: 0.28 mM for putrescine [Yamamoto 1993]; 0.28 mM for putrescine (Vmax: 0.0088 mmol/min/mg) [Shaw 2010]
kcat in Acinetobacter tartarogenes: 8 s-1 for putrescine [Shaw 2010]
kcat/KM in Acinetobacter tartarogenes: 28.6 mM-1 s-1 for putrescine [Shaw 2010]
Specific activity in Acinetobacter tartarogenes: 8.41 µmol/min/mg [Yamamoto 1993]
Subunits in Acinetobacter tartarogenes: dimer (2 * 52000, SDS-PAGE) [Yamamoto 1993]
Molecular weight in Acinetobacter tartarogenes: 52000 Da (2 * 52000, SDS-PAGE) [Yamamoto 1993]; 102000 Da (gel filtration) [Yamamoto 1993]
pH optimum in Acinetobacter tartarogenes: 8.7 (assay at, optimal pH) [Shaw 2010]
Temperature optimum in Acinetobacter tartarogenes: 28 °C (assay at) [Shaw 2010]
Thermal stability in Acinetobacter tartarogenes: 4 °C [Yamamoto 1993]
Storage in Acinetobacter tartarogenes: 1°C, 20 mM, Tris/HCl, pH 7.5, 10 mM 2-mercaptoethanol, 0.5 mM putrescine, 0.02% NaN3 [Yamamoto 1993]
Cloning in Acinetobacter tartarogenes: expressed in Escherichia coli. The host Escherichia coli cells without the recombinant homospermidine synthase orthologue accumulate putrescine, cadaverine and spermidine and expression of each the homospermidine syntase orthologue in Escherichia coli results in accumulation of homospermidine in the host cells [Shaw 2010]
Names used in Acinetobacter tartarogenes: homospermidine synthase orthologue [Shaw 2010]; HSS orthologue [Shaw 2010]

Protein in Lathyrus sativus: grass pea [Srivenugopal 1980]
Natural substrates and products in Lathyrus sativus: 2 putrescine -> sym-homospermidine + NH3 (as partially purified enzymes have been used in the assay the dependence on spermidine for the homospermidine synthesis may have been overlooked. If these enzymes should proof to be spermidine-dependent like other enzymes from plant sources, they must be classified as EC 2.5.1.45) [Srivenugopal 1980]
Cofactors in Lathyrus sativus: NAD+ (absolute requirement) [Srivenugopal 1980]
Inhibitors (-) in Lathyrus sativus: 1,3-diaminopropane [Srivenugopal 1980]; cadaverine [Srivenugopal 1980]; N-ethylmaleimide (inhibition suggests, that the enzyme is of a thiol nature) [Srivenugopal 1980]; spermidine [Srivenugopal 1980]
KM in Lathyrus sativus: 3 mM for putrescine [Srivenugopal 1980]
Specific activity in Lathyrus sativus: 0.00025 µmol/min/mg [Srivenugopal 1980]
Source tissue in Lathyrus sativus: seedling [Srivenugopal 1980]
Molecular weight in Lathyrus sativus: 75000 Da (gel filtration) [Srivenugopal 1980]
pH optimum in Lathyrus sativus: 8.4 (in Tris/HCl buffer) [Srivenugopal 1980]
Temperature optimum in Lathyrus sativus: 37 °C (reaction linear up to 60 min and is proportional to the amount of enzyme protein (0.1-0.5 mg)) [Srivenugopal 1980]
Thermal stability in Lathyrus sativus: 4 °C (stable for at least 2 weeks in the presence of 1 mM NAD+) [Srivenugopal 1980]
Purification in Lathyrus sativus: partial, 100fold [Srivenugopal 1980]

Protein in Bradyrhizobium japonicum: blr7762 (Q89CN5) [Shaw 2010]
Substrates and products in Bradyrhizobium japonicum: 2 putrescine -> sym-homospermidine + NH3 [Shaw 2010]
Cofactors in Bradyrhizobium japonicum: NAD+ [Shaw 2010]
KM in Bradyrhizobium japonicum: 0.05 mM for putrescine (Vmax: 0.0014 mmol/min/mg) [Shaw 2010]
kcat in Bradyrhizobium japonicum: 1.18 s-1 for putrescine [Shaw 2010]
kcat/KM in Bradyrhizobium japonicum: 23.6 mM-1 s-1 for putrescine [Shaw 2010]
pH optimum in Bradyrhizobium japonicum: 8.4 (assay at, optimal pH) [Shaw 2010]
Temperature optimum in Bradyrhizobium japonicum: 28 °C (assay at) [Shaw 2010]
Cloning in Bradyrhizobium japonicum: expressed in Escherichia coli. The host Escherichia coli cells without the recombinant homospermidine synthase orthologue accumulate putrescine, cadaverine and spermidine and expression of each the homospermidine syntase orthologue in Escherichia coli results in accumulation of homospermidine in the host cells [Shaw 2010]
Names used in Bradyrhizobium japonicum: homospermidine synthase orthologue [Shaw 2010]; HSS orthologue [Shaw 2010]

Protein in Paramecium tetraurelia: studied in [Shaw 2010, Li 2015]
Substrates and products in Paramecium tetraurelia: 2 putrescine -> sym-homospermidine + NH3 [Shaw 2010]
Cofactors in Paramecium tetraurelia: NAD+ [Shaw 2010]
Function in Paramecium tetraurelia: evolution (in Paramecium, a bacterial homospermidine synthase replaces the eukaryotic genes encoding spermidine biosynthesis, S-adenosylmethionine decarboxylase and spermidine synthase. The Paramecium tetraurelia macronuclear genome does not encode any homologues of S-adenosylmethionine decarboxylase and spermidine synthase. Many eukaryotic parasites have lost the entire spermidine biosynthetic pathway but have in all cases retained the deoxyhypusine synthase gene required to post-translationally modify eIF5A. Replacement of spermidine with homospermidine is compatible with hypusine modification of eIF5A, loss of dependence on S-adenosylmethionine decarboxylase for spermidine biosynthesis has the benefit ofdispensing with the use of metabolically expensive S-adenosyl-L-methionine and the methionine salvage pathway required to rescue methionine from methylthioadenosine, the coproduct of spermidine synthase) [Li 2015]; metabolism (Paramecium tetraurelia performs spermidine biosynthesis by aminopropylation of putrescine with production of methylthioadenosine from decarboxylated S-adenosylmethionine, it accumulates homospermidine and shows absence of a methionine salvage pathway. Paramecium tetraurelia encodes four paralogues of bacterial homospermidine synthase, and at least one of those paralogues is enzymatically active in vitro. Paramecium accumulates homospermidine, suggesting it replaces spermidine for growth. Paramecium tetraurelia encodes four paralogues of bacterial homospermidine synthase, and at least one of those paralogues is enzymatically active in vitro. Homospermidine supports eukaryotic cell growth and proliferation) [Li 2015]; homospermidine is a structural analogue of spermidine that is one methylene group longer, rendering homospermidine symmetrical [Li 2015]
pH optimum in Paramecium tetraurelia: 8.4 (assay at) [Shaw 2010]
Temperature optimum in Paramecium tetraurelia: 28 °C (assay at) [Shaw 2010]
Cloning in Paramecium tetraurelia: expressed in Escherichia coli. The host Escherichia coli cells without the recombinant homospermidine synthase orthologue accumulate putrescine, cadaverine and spermidine and expression of each the homospermidine syntase orthologue in Escherichia coli results in accumulation of homospermidine in the host cells [Shaw 2010]
Names used in Paramecium tetraurelia: homospermidine synthase orthologue [Shaw 2010]; HSS [Li 2015]

Protein in Rhizobium tropici: A0A6P1C3Y7 (gene hss) [Lopez-Gomez 2016]; root nodule [López-Gómez 2016]
Natural substrates and products in Rhizobium tropici: despite the synthesis of homospermidine, the enzyme also produces 4-aminobutilcadaverine [Lopez-Gomez 2016]; putrescine -> sym-homospermidine + NH3 + H+ [Lopez-Gomez 2016]; putrescine + spermidine -> sym-homospermidine + propane-1,3-diamine [Lopez-Gomez 2016]
Function in Rhizobium tropici: malfunction (ann enzyme knockout mutant does not contain neither homospermidine nor 4-aminobutilcadaverine and is more sensitive to salinity than the wild-type, and plants inoculated with the mutant bacteria have lower nodule fresh weight than with the wild-type) [Lopez-Gomez 2016]; physiological function (homospermidine synthase contributes to salt tolerance in free-living Rhizobium tropici and in symbiosis with Phaseolus vulgaris. Homospermidine is involved in the stress tolerance of fast-growing rhizobia and in the bacteroid protection from environmental changes. The enzyme seems to be involved in nodule organogenesis, the enzyme HSS is not required for normal growth of Rhizobium tropici but provides tolerance to salt stress, growth kinetics in wild-type and mutant strains, overview) [Lopez-Gomez 2016]; physiological function (the enzyme seems to be involved in nodule organogenesis and salt tolerance. Homospermidine synthase contributes to salt stress in both free-living and symbiotic bacteria) [López-Gómez 2016]
Variants in Rhizobium tropici: construction of a mutant strain Rt hss::omega,Spr of Rhizobium tropici strain Rt CIAT899 impaired in the synthesis of homospermidine, neither homospermidine nor 4-aminobutilcadaverine are detected in the free-living mutant bacteria and in nodules of plants inoculated with the mutant strain [Lopez-Gomez 2016]
Cloning in Rhizobium tropici: gene hss [Lopez-Gomez 2016]
Names used in Rhizobium tropici: HSS [Lopez-Gomez 2016, López-Gómez 2016]

Protein in Opitutus terrae: Oter_2622 (B1ZU21) [Shaw 2010]
Substrates and products in Opitutus terrae: 2 putrescine -> sym-homospermidine + NH3 [Shaw 2010]
Cofactors in Opitutus terrae: NAD+ [Shaw 2010]
pH optimum in Opitutus terrae: 8.4 (assay at) [Shaw 2010]
Temperature optimum in Opitutus terrae: 28 °C (assay at) [Shaw 2010]
Cloning in Opitutus terrae: expressed in Escherichia coli. The host Escherichia coli cells without the recombinant homospermidine synthase orthologue accumulate putrescine, cadaverine and spermidine and expression of each the homospermidine syntase orthologue in Escherichia coli results in accumulation of homospermidine in the host cells [Shaw 2010]
Names used in Opitutus terrae: homospermidine synthase orthologue [Shaw 2010]; HSS orthologue [Shaw 2010]

Protein in Ralstonia phage phiRSL1: hss (B2ZXX8) [Shaw 2010]
Substrates and products in Ralstonia phage phiRSL1: 2 putrescine -> sym-homospermidine + NH3 [Shaw 2010]
Cofactors in Ralstonia phage phiRSL1: NAD+ [Shaw 2010]
pH optimum in Ralstonia phage phiRSL1: 8.4 (assay at) [Shaw 2010]
Temperature optimum in Ralstonia phage phiRSL1: 28 °C (assay at) [Shaw 2010]
Cloning in Ralstonia phage phiRSL1: expressed in Escherichia coli. The host Escherichia coli cells without the recombinant homospermidine synthase orthologue accumulate putrescine, cadaverine and spermidine and expression of each the homospermidine syntase orthologue in Escherichia coli results in accumulation of homospermidine in the host cells [Shaw 2010]
Names used in Ralstonia phage phiRSL1: homospermidine synthase orthologue [Shaw 2010]; HSS orthologue [Shaw 2010]

Protein in Rhizobium leguminosarum: studied in [Shaw 2010]
Substrates and products in Rhizobium leguminosarum: 2 putrescine -> sym-homospermidine + NH3 [Shaw 2010]
Cofactors in Rhizobium leguminosarum: NAD+ [Shaw 2010]
Function in Rhizobium leguminosarum: malfunction (sym-homospermidine is required for normal growth of the alpha-proteobacterium Rhizobium leguminosarum. Symhomospermidine can be replaced, for growth restoration, by the structural analogues spermidine and symnorspermidine, suggesting that the symmetrical or unsymmetrical form, and carbon backbone length are not critical for polyamine function in growth) [Shaw 2010]
Cloning in Rhizobium leguminosarum: expressed in Escherichia coli. The host Escherichia coli cells without the recombinant homospermidine synthase orthologue accumulate putrescine, cadaverine and spermidine and expression of each the homospermidine syntase orthologue in Escherichia coli results in accumulation of homospermidine in the host cells [Shaw 2010]
Names used in Rhizobium leguminosarum: homospermidine synthase orthologue [Shaw 2010]; HSS orthologue [Shaw 2010]

Protein in Agrobacterium fabrum: Atu3768 (A9CFM4) [Wang 2016]
Natural substrates and products in Agrobacterium fabrum: 2 putrescine -> sym-homospermidine + NH3 (the enzyme is involved in polyamine biosynthesis pathway) [Wang 2016]
Substrates and products in Agrobacterium fabrum: 2 putrescine -> sym-homospermidine + NH3 [Wang 2016]
Function in Agrobacterium fabrum: malfunction (deletion of hss has no effect on polyamine levels in an otherwise wild-type strain, but in the CASDH mutant, it completely abolishes the increased Hspd levels. The DELTAhss mutant is also unaffected for prototrophic growth in the wild type, and this mutation does not alter the growth phenotypes of the DELTACASDH mutant) [Wang 2016]; physiological function (deletion of HSS has no effect on polyamine levels in an otherwise wild-type strain. In the CASDH mutant, lacking carboxyspermidine dehydrogenase activity, it completely abolishes the increased homospermidine levels. The HSS mutant is also unaffected for prototrophic growth in the wild type, and the mutation does not alter the growth phenotypes of the CASDH mutant) [Wang 2016]
Names used in Agrobacterium fabrum: Atu3768 [Wang 2016]; HSS [Wang 2016]

Protein in Santalum album: studied in [Srivenugopal 1980]
Natural substrates and products in Santalum album: 2 putrescine -> sym-homospermidine + NH3 (as partially purified enzymes have been used in the assay the dependence on spermidine for the homospermidine synthesis may have been overlooked. If these enzymes should proof to be spermidine-dependent like other enzymes from plant sources, they must be classified as EC 2.5.1.45) [Srivenugopal 1980]
Cofactors in Santalum album: NAD+ [Srivenugopal 1980]
Specific activity in Santalum album: 0.0038 µmol/min/mg [Srivenugopal 1980]
Source tissue in Santalum album: leaf [Srivenugopal 1980]

Protein in Agrobacterium tumefaciens: studied in [Burnat 2018]
Natural substrates and products in Agrobacterium tumefaciens: 2 putrescine -> sym-homospermidine + NH3 [Burnat 2018]; spermidine + putrescine -> sym-homospermidine + propane-1,3-diamine [Burnat 2018]
Cloning in Agrobacterium tumefaciens: expression as an untagged protein in Escherichia coli BL21 [Burnat 2018]
Names used in Agrobacterium tumefaciens: HSS [Burnat 2018]

Protein in Rhizobium tropici Rt CIAT899: A0A6P1C3Y7 (gene hss) [Lopez-Gomez 2016]
Natural substrates and products in Rhizobium tropici Rt CIAT899: despite the synthesis of homospermidine, the enzyme also produces 4-aminobutilcadaverine [Lopez-Gomez 2016]; putrescine -> sym-homospermidine + NH3 + H+ [Lopez-Gomez 2016]; putrescine + spermidine -> sym-homospermidine + propane-1,3-diamine [Lopez-Gomez 2016]

Protein in Agrobacterium fabrum C58: Atu3768 (A9CFM4) [Wang 2016]
Natural substrates and products in Agrobacterium fabrum C58: 2 putrescine -> sym-homospermidine + NH3 (the enzyme is involved in polyamine biosynthesis pathway) [Wang 2016]
Substrates and products in Agrobacterium fabrum C58: 2 putrescine -> sym-homospermidine + NH3 [Wang 2016]

Protein in Blastochloris viridis N.C.I.B. 10028: N.C.I.B. 10028 [Tait 1979]
Natural substrates and products in Blastochloris viridis N.C.I.B. 10028: 2 putrescine -> sym-homospermidine + NH3 (one molecule of putrescine is oxidized by NAD+ to form enzyme-bound 4-aminobutyraldehyde. This intermediate reacts with a second molecule of putrescine to form a Schiff base which is reduced by NADH (formed from NAD+ in the first part of the reaction) to give homospermidine) [Tait 1979]

Protein in Paramecium tetraurelia d4-2: studied in [Li 2015]

Protein in Rhizobium tropici CIAT899: root nodule [López-Gómez 2016]

References:
[Tait 1979] Tait, G.H. The formation of homospermidine by an enzyme from Rhodopseudomonas viridis (1979), Biochem. Soc. Trans., 7, 199-200.
[Srivenugopal 1980] Srivenugopal, K.S.; Adiga, P.R. Enzymic synthesis of sym-homospermidine in Lathyrus sativus (grass pea) seedlings (1980), Biochem. J., 190, 461-464.
[Böttcher 1994] Böttcher, F.; Ober, D.; Hartmann, T. Biosynthesis of pyrrolizidine alkaloids: putrescine and spermidine are essential substrates of enzymatic homospermidine formation (1994), Can. J. Chem., 72, 80-85.
[Yamamoto 1993] Yamamoto, S.; Nagata, S.; Kusaba, K. Purification and characterization of homospermidine synthase in Acinetobacter tartarogenes ATCC 31105 (1993), J. Biochem., 114, 45-49.
[Tholl 1996] Tholl, D.; Ober, D.; Martin, W.; Kellermann, J.; Hartmann, T. Purification, molecular cloning and expression in Escherichia coli of homospermidine synthase from Rhodopseudomonas viridis (1996), Eur. J. Biochem., 240, 373-379.
[Ober 1996] Ober, D.; Tholl, D.; Martin, W.; Hartmann, T. Homospermidine synthase of Rhodopseudomonas viridis: substrate specificity and effects of the heterologously expressed enzyme of polyamine metabolism of Escherichia coli (1996), J. Gen. Appl. Microbiol., 42, 411-420.
[Shaw 2010] Shaw, F.L.; Elliott, K.A.; Kinch, L.N.; Fuell, C.; Phillips, M.A.; Michael, A.J. Evolution and multifarious horizontal transfer of an alternative biosynthetic pathway for the alternative polyamine sym-homospermidine (2010), J. Biol. Chem., 285, 14711-14723.
[Li 2015] Li, B.; Kim, S.H.; Zhang, Y.; Hanfrey, C.C.; Elliott, K.A.; Ealick, S.E.; Michael, A.J. Different polyamine pathways from bacteria have replaced eukaryotic spermidine biosynthesis in ciliates Tetrahymena thermophila and Paramecium tetaurelia (2015), Mol. Microbiol., 97, 791-807.
[Lopez-Gomez 2016] Lopez-Gomez, M.; Cobos-Porras, L.; Prell, J.; Lluch, C. Homospermidine synthase contributes to salt tolerance in free-living Rhizobium tropici and in symbiosis with Phaseolus vulgaris (2016), Plant Soil, 404, 413-425.
[Krossa 2016] Krossa, S.; Faust, A.; Ober, D.; Scheidig, A.J. Comprehensive structural characterization of the bacterial homospermidine synthase - an essential enzyme of the polyamine metabolism (2016), Sci. Rep., 6, 19501.
[Wang 2016] Wang, Y.; Kim, S.H.; Natarajan, R.; Heindl, J.E.; Bruger, E.L.; Waters, C.M.; Michael, A.J.; Fuqua, C. Spermidine inversely influences surface interactions and planktonic growth in Agrobacterium tumefaciens (2016), J. Bacteriol., 198, 2682-2691 .
[Burnat 2018] Burnat, M.; Li, B.; Kim, S.; Michael, A.; Flores, E. Homospermidine biosynthesis in the cyanobacterium Anabaena requires a deoxyhypusine synthase homologue and is essential for normal diazotrophic growth (2018), Mol. Microbiol., 109, 763-780 .
[López-Gómez 2016] López-Gómez, M.; Cobos-Porras, L.; Prell, J.; Lluch, C. Homospermidine synthase contributes to salt tolerance in free-living Rhizobium tropici and in symbiosis with Phaseolus vulgaris (2016), Plant Soil, 404, 413-425 .